Regulated entity: TMBIM6
Type: protein
Organism: Homo sapiens
Identifier: P55061
Protein name: Bax inhibitor 1

Curated causal relations that act on it:
- BFAR (Bifunctional apoptosis regulator) destabilizes TMBIM6 by polyubiquitination.
  Evidence (PMID 21068390; Homo sapiens, HEK-293 cell): BAR overexpression promotes BI-1 ubiquitination and proteasomal degradation.We show here that bifunctional apoptosis regulator (BAR) functions as an ER-associated RING-type E3 ligase, interacts with BI-1, and promotes proteasomal degradation of BI-1.